Left side:
- (13S,14S)-epoxy-(4Z,7Z,9E,11E,16Z,19Z)-docosahexaenoate: CHEBI:131958; formula C22H29O3, charge -1; SMILES CC/C=C\C/C=C\C[C@@H]1O[C@H]1/C=C/C=C/C=C\C/C=C\CCC(=O)[O-]
- H2O [water]: CHEBI:15377; formula H2O, charge 0; SMILES O
Right side:
- (13R,14S)-dihydroxy-(4Z,7Z,9E,11E,16Z,19Z)-docosahexaenoate [(13R,14S)-dihydroxy-(4Z,7Z,9E,11E,16Z,19Z )-docosahexaenoate]: CHEBI:137442; formula C22H31O4, charge -1; SMILES CC/C=C\C/C=C\C[C@H](O)[C@H](O)/C=C/C=C/C=C\C/C=C\CCC(=O)[O-]
Reaction SMILES (left to right): CC/C=C\C/C=C\C[C@@H]1O[C@H]1/C=C/C=C/C=C\C/C=C\CCC(=O)[O-].[H]O[H]>>CC/C=C\C/C=C\C[C@H](O)[C@H](O)/C=C/C=C/C=C\C/C=C\CCC(=O)[O-]
Status: approved, chemically balanced.

Literature: PMID:25036362

These participants make up RHEA:53536: (13S,14S)-epoxy-(4Z,7Z,9E,11E,16Z,19Z)-docosahexaenoate + H2O = (13R,14S)-dihydroxy-(4Z,7Z,9E,11E,16Z,19Z)-docosahexaenoate
Cross-references: Reactome R-HSA-9024993.3
